Curated chemical-gene interactions, Comparative Toxicogenomics Database
Organism: Bombyx mori

The compound results in increased expression of mRNA:
- HSP70 (PMID 11599568)

Compound: sodium arsenite (MeSH C017947)
